MNXR160873: Phospholipase A2 (16:1(9Z)/20:4(5Z,8Z,11Z,14Z)) (phosphatidylcholine)

Reaction: 1-16:1(9Z)-2-lysophosphatidylcholine + (5Z,8Z,11Z,14Z)-eicosatetraenoate = Phosphatidylcholine(16:1(9Z)/20:4(5Z,8Z,11Z,14Z)) + H2O
Not balanced or not checked.

The same reaction in each source database:
- BiGG PLA2PC_HDE_ARA_c (Phospholipase A2 (16:1(9Z)/20:4(5Z,8Z,11Z,14Z)) (phosphatidylcholine)): H+ + Arachidonic acid + 1-16:1(9Z)-2-lysophosphatidylcholine = H2O H2O + Phosphatidylcholine(16:1(9Z)/20:4(5Z,8Z,11Z,14Z))
